Pathway figure: Canonical Wnt signaling pathway
Paper: Role of the Wnt signaling molecules in the tooth. Masato Tamura, et al. Jpn Dent Sci Rev. 2016 Nov;52(4):75-83. PMC5390339, F1
Text mining of the figure suggests these Homo sapiens genes: APC, CTNNB1, LRP6, LRP5

Caption: The canonical Wnt signaling pathway. The secreted Frizzled-related protein (sFRP) family or Wise bind to Wnt proteins, leading to inhibition of the interaction between Wnt and the Frizzled receptor. Sclerostin or Dickkopf (DKK) binds to lipoprotein receptor-related proteins (LRP) 5/6 to inhibit Wnt signaling. Cytosolic accumulation of β-catenin in response to a canonical Wnt signal is a crucial step in the signaling pathway. Left: In the absence of Wnt ligand, β-catenin associates with the destruction complex composed of Axin, adenomatous polyposis coli (APC), casein kinase (CK) 2, and glycogen synthase kinase (GSK)-3. GSK-3 phosphorylates β-catenin, inducing rapid degradation of β-catenin via the ubiquitin/proteasome pathway. Right: The canonical Wnt signaling is initiated by the binding of the Wnt ligand to Frizzled and LRP5/6. Subsequently, Wnt ligand blocks β-catenin degradation, allowing transportation to the nucleus, where β-catenin interacts with the transcription factor T-cell-specific factor (TCF) and activates target gene expression.
